Regulon: Zur regulon
Organism: Frankia sp. EAN1pec
Source: RegPrecise 3
Regulator type: Transcription factor
Regulation mode: repressor
Size: 5 genes in 2 operons
Method: comparative genomics reconstruction; positions are relative to the first gene's start codon
Biological process: Zinc homeostasis
Effector: Zinc ion, (Zn2+)
Regulator family: FUR
Regulator locus tag: Franean1_7263
Regulog: Zur - Actinobacteria

Regulated operons:
Operon zur
  Site: AAATGAAAACCGATGTCAACA at -135 (score 5.3)
  zur (Franean1_7263): Zinc uptake regulation protein Zur
Operon znuA2-Franean1_7254-Franean1_7255-Franean1_7256
  Site: CATCGACAACCGTTTTCATTT at -26 (score 5.1)
  znuA2 (Franean1_7253): Zinc ABC transporter, periplasmic-binding protein ZnuA
  Franean1_7254: ABC transporter related
  Franean1_7255: ABC-3 protein
  Franean1_7256: ABC-3 protein
